# IscR regulon

Organism: Vibrio harveyi ATCC BAA-1116
Source: RegPrecise 3
Regulator type: Transcription factor
Regulation mode: activator (repressor)
Size: 10 genes in 3 operons
Method: comparative genomics reconstruction; positions are relative to the first gene's start codon

Regulated operons:
Operon nfuA
  Site: ATAGCCTACAAATTTACTCAGGTAT at -30 (score 5.1)
  nfuA (VIBHAR_00614): NfuA Fe-S protein maturation
Operon iscR-iscS-iscU-iscA-hscB-hscA-fdx-yfhJ
  Sites: ATACCTGACTAAAATAGTCAAATAA at -93 (score 6.9); ATACTTGACCGTTTTGGTCGGGTAT at -68 (score 6.7)
  iscR (VIBHAR_01054): Iron-sulfur cluster regulator IscR
  iscS (VIBHAR_01055): Cysteine desulfurase (EC 2.8.1.7), IscS subfamily
  iscU (VIBHAR_01056): Iron-sulfur cluster assembly scaffold protein IscU
  iscA (VIBHAR_01057): Iron binding protein IscA for iron-sulfur cluster assembly
  hscB (VIBHAR_01058): Chaperone protein HscB
  hscA (VIBHAR_01059): Chaperone protein HscA
  fdx (VIBHAR_01060): ferredoxin, 2Fe-2S type, ISC system
  yfhJ (VIBHAR_01061): putative Fe-S cluster assembly protein
Operon erpA
  Site: ATACTTGAACGAGTTTGTCAGGTAT at -87 (score 6.7)
  erpA (VIBHAR_03416): ErpA, essential respiratory protein A / probable iron binding protein from the HesB_IscA_SufA family

Biological process: Iron-sulfur cluster biogenesis
Effector: Iron-sulfur cluster redox state
Regulator family: Rrf2
Regulator locus tag: VIBHAR_01054
Regulog: IscR - Vibrionales
